A drug group

## Class
  Gastrointestinal agent

This drug group is Agents for peptic ulcer.
KEGG drug group DG01975

## Members
  Antacid
  DG01680  Aluminum compounds antacid
  D02416  Aluminum hydroxide (USP); Aluminum hydroxide, dried (USP); Dried aluminum hydroxide gel (JP19)  <JP>
  D02807  Algeldrate (USAN/INN)
  D02862  Aluminum phosphate (USP)
  D03827  Dihydroxyaluminum sodium carbonate (USP)
  D02012  Dihydroxyaluminum aminoacetate (JAN/USP)
  DG01872  Aluminum silicate
  D03236  Synthetic aluminum silicate (JP19)
  D03237  Natural aluminum silicate (JP19)
  D04393  Aluminum hydroxide and magnesium hydroxide  <JP>
  D01446  Magnesium carbonate (JP19/USP)
  D01167  Magnesium oxide (JP19/USP)  <JP>
  D00731  Magnesium hydroxide (JAN/USP); Magnesia, (Milk of) (USP)  <JP>
  DG01996  Magnesium silicate
  D03271  Magnesium trisilicate (USP)
  D04839  Magnesium silicate (JP19/NF)
  D00932  Calcium carbonate (USP); Precipitated calcium carbonate (JP19)  <JP>
  D03309  Calcium silicate (NF)
  D04832  Magaldrate (USP/INN)
  D02821  Almagate (USAN/INN)
  D03238  Hydrotalcite (JAN/INN)
  D07419  Almasilate (INN); Magnesium aluminosilicate (JP19/NF)
  D07587  Bismuth subcitrate
  D07584  Attapulgite (DCF)
  D01203  Sodium bicarbonate (JP19/USP)  <JP/US>
  D04836  Magnesium phosphate (USP)
  D00728  Bismuth subsalicylate (JAN/USP)
  D02844  Aluminum carbonate, basic (USAN)
  D05579  Potassium glucaldrate (USAN/INN)
  D07610  Carbaldrate (INN)
  D02819  Almadrate sulfate (USAN)
  D03131  Bismuth, [milk of] (USP)
  D06436  Silodrate (USAN)
  D08875  Bismuth citrate (USP)
  D09812  Bismuth magnesium aluminosilicate (JAN)
  Histamine receptor H2 antagonist
  DG00017  Cimetidine
  D00295  Cimetidine (JP19/USP/INN)  <JP/US>
  D03503  Cimetidine hydrochloride (USP)  <US>
  DG00018  Ranitidine
  D00422  Ranitidine (USAN/INN)
  D00673  Ranitidine hydrochloride (JP19/USP)  <US>
  D05699  Ranitidine bismuth citrate (USAN)
  D00318  Famotidine (JP19/USP/INN)  <JP/US>
  D00440  Nizatidine (JP19/USP/INN)  <JP/US>
  D07072  Niperotidine (INN)
  DG00019  Roxatidine
  D08494  Roxatidine (INN)
  D01467  Roxatidine acetate hydrochloride (JP19/USAN)  <JP>
  D08495  Roxatidine acetate (BAN)
  D01131  Lafutidine (JP19/INN)  <JP>
  DG01225  Oxmetidine
  D05306  Oxmetidine hydrochloride (USAN)
  D05307  Oxmetidine mesylate (USAN)
  D01193  Osutidine (JAN/INN)
  D01698  Dalcotidine (JAN/INN)
  D01861  Pibutidine hydrochloride (JAN)
  D03889  Donetidine (USAN)
  D04098  Etintidine hydrochloride (USAN)
  D04494  Icotidine (USAN)
  D04680  Lavoltidine succinate (USAN)
  D04794  Lupitidine hydrochloride (USAN)
  D05004  Metiamide (USAN/INN)
  D05939  Sufotidine (USAN/INN)
  D06157  Tiotidine (USAN/INN)
  D06355  Zaltidine hydrochloride (USAN)
  Proton pump inhibitor (PPI)
  DG00020  Omeprazole
  D00455  Omeprazole (JP19/USP/INN)  <JP/US>
  D01207  Omeprazole sodium (USAN)
  D05261  Omeprazole sodium injection (JAN)  <JP>
  D05259  Omeprazole magnesium (USP)  <US>
  DG00021  Pantoprazole
  D05353  Pantoprazole (USAN/INN)
  D02593  Pantoprazole sodium (USP); Pantoprazole sodium hydrate (JAN)  <US>
  D00355  Lansoprazole (JP19/USP/INN)  <JP/US>
  DG00022  Rabeprazole
  D08463  Rabeprazole (INN)
  D00724  Rabeprazole sodium (JP19/USP)  <JP/US>
  DG00023  Esomeprazole
  D07917  Esomeprazole (INN)
  D01984  Esomeprazole magnesium (USP); Esomeprazole magnesium hydrate (JP19)  <JP/US>
  D04056  Esomeprazole sodium (USAN)  <US>
  D09339  Esomeprazole potassium (USAN)
  D10120  Esomeprazole strontium (USAN)  <US>
  D11114  Esomeprazole magnesium dihydrate  <US>
  DG03298  Dexlansoprazole
  D08903  Dexlansoprazole (INN/USAN)  <US>
  D12816  Dexlansoprazole sesquihydrate  <US>
  DG03104  Vonoprazan
  D11784  Vonoprazan (USAN/INN)
  D10466  Vonoprazan fumarate (JAN/USAN)  <JP/US>
  D12246  Tegoprazan (INN)
  D13012  Fexuprazan (INN)
  D13013  Ilaprazole (INN)
  D13240  Zastaprazan (INN)
  DG03371  Linaprazan
  D13197  Linaprazan glurate (USAN/INN)
  D13198  Linaprazan glurate hydrochloride (USAN)
  D01920  Tenatoprazole (JAN/INN)
  D05722  Revaprazan hydrochloride (USAN)
  D05900  Timoprazole (INN)
  D05901  Picoprazole (INN)
  D05906  Leminoprazole (INN)
  D09837  Penaprazole sodium hydrate (JAN)
  Gastric mucosal protectant
  DG00025  Sucralfate
  C07314  Sucralfate
  D00446  Sucralfate (USP/INN); Sucralfate hydrate (JP19)  <JP/US>
  D00177  Methylmethionine sulfonium chloride (JAN)  <JP>
  D01529  Gefarnate (JP19/INN)
  D01306  Troxipide (JP19/INN)
  DG00028  Alginic acid
  D02324  Alginic acid (NF)
  D03336  Sodium alginate (JAN/NF)  <JP>
  D08977  Potassium alginate (NF)
  D01121  Rebamipide (JP19/INN)  <JP>
  D01827  Teprenone (JP19/INN)  <JP>
  D00015  Glutamine (USP); L-Glutamine (JP19)  <US>
  D02706  Sodium gualenate hydrate (JAN)  <JP>
  DG01869  Ecabet
  D07885  Ecabet (INN)
  D01991  Ecabet sodium hydrate (JP19)
  DG01870  Cetraxate
  D07663  Cetraxate (INN)
  D02266  Cetraxate hydrochloride (JP19/USAN)  <JP>
  DG01871  Irsogladine
  D08087  Irsogladine (INN)
  D01658  Irsogladine maleate (JP19)  <JP>
  DG01877  Benexate
  D07506  Benexate (INN)
  D02452  Benexate hydrochloride betadex (JAN)  <JP>
  D01611  Polaprezinc (JP19/INN)  <JP>
  D01956  Sofalcone (JAN)
  D02033  Aldioxa (JP19/USAN/INN)  <JP>
  D03366  Egualen sodium hydrate (JAN)  <JP>
  D04363  Azulene sulfonate sodium and L-glutamine  <JP>
  D04372  Deproteinized serum
  D00419  Misoprostol (JAN/USP/INN)  <JP/US>
  D01891  Enprostil (JAN/USAN/INN)
  Pirenzepine
  D08389  Pirenzepine (USAN/INN)
  D01297  Pirenzepine hydrochloride (USAN)
  D05276  Pirenzepine hydrochloride hydrate (JP19)  <JP>
  D01818  Proglumide (JP19/USAN/INN)
  Piperidolate
  D08382  Piperidolate (INN)
  D01165  Piperidolate hydrochloride (JAN)  <JP>
  Propantheline
  C07506  Propantheline
  D00481  Propantheline bromide (JP19/USP/INN)  <JP>
  D01377  Prifinium bromide (JAN/INN)
  Timepidium bromide
  C12768  Timepidium bromide
  D02535  Timepidium bromide hydrate (JP19)  <JP>
  D01451  Scopolamine butylbromide (JP19)  <JP>
  Oxetacaine
  D01152  Oxethazaine (JP19/USAN); Oxetacaine (INN)  <JP>
  D08311  Oxetacaine hydrochloride
  Guaiazulen
  D01037  1,4-Dimethyl-7-isopropylazulene (JAN)  <JP>
  D02075  Sodium gualenate (INN)
  D02706  Sodium gualenate hydrate (JAN)  <JP>
  D01491  Butropium bromide (JP19/INN)
  D01875  Tiquizium bromide (JAN/INN)  <JP>
  D01803  Plaunotol (JAN/INN)
  D01815  Oxapium iodide (JP19/INN)
  D01869  Ornoprostil (JAN/INN)
